MNXR198044: UDP-glucuronate:D-Man-alpha-(1->3)-D-Glc-beta-(1->4)-D-Glc-alpha-1-diphospho-ditrans,octacis-undecaprenol beta-1,2-glucuronyltransferase

Reaction: UDP + beta-D-GlcA-(1->2)-alpha-D-Man-(1->3)-beta-D-Glc-(1->4)-alpha-D-Glc-di-trans,octa-cis-undecaprenyl diphosphate + H(+) = UDP-alpha-D-glucuronate + alpha-D-Man-(1->3)-beta-D-Glc-(1->4)-alpha-D-Glc-1-di-trans,octa-cis-undecaprenyl diphosphate
Mass and charge balanced.
EC numbers: 2.4.1.264 (D-Man-alpha-(1->3)-D-Glc-beta-(1->4)-D-Glc-alpha-1-diphosphoundecaprenol 2-beta-glucuronosyltransferase)

The same reaction in each source database:
- Rhea 30631: alpha-D-Man-(1->3)-beta-D-Glc-(1->4)-alpha-D-Glc-1-di-trans,octa-cis-undecaprenyl diphosphate + UDP-alpha-D-glucuronate = beta-D-GlcA-(1->2)-alpha-D-Man-(1->3)-beta-D-Glc-(1->4)-alpha-D-Glc-di-trans,octa-cis-undecaprenyl diphosphate + UDP + H(+)
- ModelSEED rxn16580 (UDP-glucuronate:D-Man-alpha-(1->3)-D-Glc-beta-(1->4)-D-Glc-alpha-1-diphospho-ditrans,octacis-undecaprenol beta-1,2-glucuronyltransferase; R09732): UDPglucuronate + D-Man-alpha-(1->3)-D-Glc-beta-(1->4)-D-Glc-alpha-1-diphospho-ditrans,octacis-undecaprenol = UDP + D-GlcA-beta-(1->2)-D-Man-alpha-(1->3)-D-Glc-beta-(1->4)-D-Glc-alpha-1-diphospho-ditrans,octacis-undecaprenol
